MNXR107126: L-sorbose:oxygen 5-oxidoreductase

Reaction: alpha-L-sorbopyranose + O2 = H2O2 + 5-dehydro-D-fructose
Mass and charge balanced.
Compounds:
- alpha-L-sorbopyranose (MNXM1364097; chebi:10295), C6H12O6, charge 0, SMILES OC[C@@]1(O)OC[C@H](O)[C@@H](O)[C@@H]1O
- O2 (MNXM735438; chebi:15379), O2, charge 0, SMILES O=O
- H2O2 (MNXM732620; chebi:16240), H2O2, charge 0, SMILES [H]OO[H]
- 5-dehydro-D-fructose (MNXM855; chebi:17011), C6H10O6, charge 0, SMILES O=C(CO)[C@@H](O)[C@H](O)C(=O)CO
EC numbers: 1.1.3.10 (pyranose oxidase); 1.1.3.11 (L-sorbose oxidase); 1.1.3.4 (glucose oxidase)

The same reaction in each source database:
- KEGG R01695 (L-sorbose:oxygen 5-oxidoreductase): L-Sorbose + Oxygen <=> 5-Dehydro-D-fructose + Hydrogen peroxide
- SABIO-RK 1811: O2 + L-Sorbose = 5-Dehydro-D-fructose + H2O2
- ModelSEED rxn01240 (L-Sorbose:oxygen 5-oxidoreductase; L-sorbose oxidase; L-sorbose:oxygen 5-oxidoreductase; R01695): O2 + L-Sorbose = H2O2 + 5-Dehydro-D-fructose
